DKK1: pathway-derived functional interactions
Reactome functional interaction network. Organism: Homo sapiens.

- DKK1 inhibits (-) [inhibition, shared input] FZD1, WNT1.
- DKK1 inhibits (-) [inhibition] FZD2, WNT8A, WNT8B.
- DKK1 is acted on by [expression control] CTCF, GATA2, JUN, JUND, TCF7L2, TP53.
- DKK1 is functionally linked, without direction, to [same complex, same reaction, shared input] LRP6.
- DKK1 is functionally linked, without direction, to [same complex, shared input] KREMEN1, KREMEN2, LRP5.
- DKK1 is functionally linked, without direction, to [same reaction, shared input] WNT3A.
- DKK1 is functionally linked, without direction, to [same reaction] SFRP1, SFRP2, SOST, WIF1, WNT4, WNT5A, WNT9A.
- DKK1 is functionally linked, without direction, to [shared input] DKK2, FZD8.
- DKK1 is inhibited by (-) [inhibition] RSPO1.